# ARNT
Type: protein
Organism: Homo sapiens
Identifier: P27540
Protein name: Aryl hydrocarbon receptor nuclear translocator

Targets:
1. ARNT up-regulates the activity of HIF1A by binding. PMID 14764593
2. ARNT is a component of AHR-ARNT (complex). PMID 9020169
3. ARNT is a component of HIF-1 complex (complex). PMID 27692180
4. ARNT increases the expression of CA9 by transcriptional regulation (indirect). PMID 22387692
5. ARNT increases the expression of CYP1A1 by transcriptional regulation. PMID 17012224, PMID 22387692
6. ARNT increases the expression of CYP1B1 by transcriptional regulation (indirect). PMID 16115918
7. ARNT represses the expression of CCNE1 by transcriptional regulation (indirect). PMID 21544813
8. ARNT represses the expression of CDK2 by transcriptional regulation (indirect). PMID 21544813
9. ARNT represses the expression of FOS by transcriptional regulation (indirect). PMID 21544813
10. ARNT represses the expression of JUN by transcriptional regulation (indirect). PMID 21544813
11. ARNT represses the expression of TH by transcriptional regulation (indirect). PMID 17457889